Pathway: GMP biosynthesis
Organism: Aliivibrio fischeri (strain MJ11) (Vibrio fischeri)

Class: Purine metabolism

Sub-pathway: GMP from XMP (L-Gln route)
Step 1 of 1: GMP synthase [glutamine-hydrolyzing], gene guaA (VFMJ11_0652), UniProt B5FAY1, EC 6.3.5.2
  XMP + L-glutamine + ATP + H2O = GMP + L-glutamate + AMP + diphosphate + 2 H(+) [RHEA:11680]
  Evidence for the pathway: by sequence model
